MNXR94840: 3,4-Dihydroxymandelaldehyde:NAD+ oxidoreductase

Reaction: NADH + 2 H(+) + (R)-3,4-dihydroxymandelate = (R)-3,4-dihydroxymandelaldehyde + NAD(+) + H2O
Mass and charge balanced.
Compounds:
- NADH (MNXM10; chebi:57945), C21H27N7O14P2, charge -2, SMILES NC(=O)C1=CN([C@@H]2O[C@H](COP(=O)([O-])OP(=O)([O-])OC[C@H]3O[C@@H](N4C=NC5=C4N=CN=C5N)[C@H](O)[C@@H]3O)[C@@H](O)[C@H]2O)C=CC1
- H(+) (MNXM1; mnx:PROTON), H, charge 1, SMILES [H+]
- (R)-3,4-dihydroxymandelate (MNXM3473; chebi:180944), C8H7O5, charge -1, SMILES O=C([O-])[C@H](O)C1=CC(O)=C(O)C=C1
- (R)-3,4-dihydroxymandelaldehyde (MNXM1633; chebi:180943), C8H8O4, charge 0, SMILES O=C[C@H](O)C1=CC(O)=C(O)C=C1
- NAD(+) (MNXM8; chebi:57540), C21H26N7O14P2, charge -1, SMILES NC(=O)C1=CC=C[N+]([C@@H]2O[C@H](COP(=O)([O-])OP(=O)([O-])OC[C@H]3O[C@@H](N4C=NC5=C4N=CN=C5N)[C@H](O)[C@@H]3O)[C@@H](O)[C@H]2O)=C1
- H2O (WATER; mnx:WATER), H2O, charge 0, SMILES [H]O[H]
EC numbers: 1.2.1.3 (aldehyde dehydrogenase (NAD(+))); 1.2.1.5 (aldehyde dehydrogenase [NAD(P)(+)])

The same reaction in each source database:
- BiGG 34DHXMANDACOX (3,4-Dihydroxymandelaldehyde:NAD+ oxidoreductase): 2 H+ + Nicotinamide adenine dinucleotide - reduced + 3,4-Dihydroxymandelate = H2O H2O + Nicotinamide adenine dinucleotide + 3,4-Dihydroxymandelaldehyde
- BiGG r0752 (3,4-Dihydroxymandelaldehyde:NAD+ oxidoreductase Tyrosine metabolism): 2 H+ + Nicotinamide adenine dinucleotide - reduced + 3,4-Dihydroxymandelate = H2O H2O + Nicotinamide adenine dinucleotide + 3,4-Dihydroxymandelaldehyde
- KEGG R04882 (3,4-dihydroxymandelaldehyde:NAD+ oxidoreductase): 3,4-Dihydroxymandelaldehyde + NAD+ + H2O <=> 3,4-Dihydroxymandelate + NADH + H+
- MetaCyc RXN-10912: 3,4-dihydroxyphenylglycolaldehyde + NAD+ + H2O => 3,4-dihydroxymandelate + NADH + 2 H+
- SABIO-RK 11478: NAD+ + H2O + 3,4-Dihydroxyphenylglycolaldehyde = NADH + H+ + 3,4-Dihydroxyphenylglycolate
- ModelSEED rxn03335 (3,4-Dihydroxymandelaldehyde:NAD+ oxidoreductase; 3,4-dihydroxyphenylglycolaldehyde dehydrogenase; R04882): H2O + NAD + 3,4-Dihydroxymandelaldehyde = NADH + 2 H+ + Dihydroxymandelic acid
- ModelSEED rxn21215 (3,4-dihydroxyphenylglycolaldehyde dehydrogenase; 3,4-Dihydroxymandelaldehyde:NAD+ oxidoreductase; RXN-10912.m): H2O + NAD + 3,4-Dihydroxymandelaldehyde = NADH + 2 H+ + Dihydroxymandelic acid
- VMH 34DHXMANDACOX: Water + Nicotinamide adenine dinucleotide + 3,4-Dihydroxymandelaldehyde => 2 h + Nicotinamide adenine dinucleotide - reduced + 3,4-Dihydroxymandelate
- VMH r0752: Water + Nicotinamide adenine dinucleotide + 3,4-Dihydroxymandelaldehyde => 2 h + Nicotinamide adenine dinucleotide - reduced + 3,4-Dihydroxymandelate
